Relations between molecules in a Homo sapiens pathway from PathBank.
Pathway Commons derived these pairs by rule from the database's reactions. Any PMIDs belong to those reactions, and may not test the pair.

Each of ABCC8, ABCC9, KCNA5, KCND3, KCNE1, KCNE2, KCNH2, KCNIP2, KCNJ11, KCNJ2, KCNJ3, KCNJ4, KCNJ5, KCNJ8, KCNK1, KCNQ1 catalyses a step that precedes the step catalysed by ATP1A1, ATP1A2, ATP1A3, ATP1A4, ATP1B1, ATP1B2, ATP1B3, FXYD2 [PMID 2430951, 2477373, 2559024, 2838329, 8798450, 8918259 and 64 more]; HCN4.
Each of ALG10B, SNTA1, SNTB1, SNTB2 catalyses a step that precedes the step catalysed by ATP1A1, ATP1A2, ATP1A3, ATP1A4, ATP1B1, ATP1B2, ATP1B3, FXYD2, HCN4.
Each of ATP1A1, ATP1A2, ATP1A3, ATP1A4, ATP1B1, ATP1B2, ATP1B3, FXYD2 catalyses a step that precedes the step catalysed by ABCC8, ABCC9, KCNA5, KCND3, KCNE1, KCNE2, KCNH2, KCNIP2, KCNJ11, KCNJ2, KCNJ3, KCNJ4, KCNJ5, KCNJ8, KCNK1, KCNQ1 [PMID 2430951, 2477373, 2559024, 2838329, 8798450, 8918259 and 64 more]; ALG10B, SNTA1, SNTB1, SNTB2; DLG1, SCN5A, SCNN1A, SCNN1B, SCNN1D, SCNN1G [PMID 1309946, 1325650, 2430951, 2477373, 2559024, 2838329 and 51 more]; SLC8A1 [PMID 1374913, 2430951, 2477373, 2559024, 2838329, 8021246 and 12 more].
Each of CACNA1C, CACNA2D2, CACNB1, TRPV5 catalyses a step that precedes the step catalysed by RYR2; SLC8A1 [PMID 1309948, 1374913, 2457808, 2844759, 5961668, 6218823 and 54 more].
Each of CACNA1G, CACNA1H catalyses a step that precedes the step catalysed by RYR2, SLC8A1.
Each of DLG1, SCN5A, SCNN1A, SCNN1B, SCNN1D, SCNN1G catalyses a step that precedes the step catalysed by ATP1A1, ATP1A2, ATP1A3, ATP1A4, ATP1B1, ATP1B2, ATP1B3, FXYD2 [PMID 1309946, 1325650, 2430951, 2477373, 2559024, 2838329 and 51 more]; HCN4.
HCN4 catalyses a step that precedes the step catalysed by ABCC8, ALG10B, DLG1, KCNA5, KCND3, KCNE1, KCNE2, KCNH2, KCNIP2, KCNJ2, KCNJ3, KCNJ4, KCNJ5, KCNJ8, KCNK1, KCNQ1, SCN5A, SCNN1A, SCNN1B, SCNN1D, SCNN1G, SLC8A1, SNTA1, SNTB1, SNTB2; ABCC9, KCNJ11 [PMID 9023774, 9230439, 9452476, 9831708, 10025409, 10219239 and 55 more].
SLC8A1 catalyses a step that precedes the step catalysed by ATP1A1, ATP1A2, ATP1A3, ATP1A4, ATP1B1, ATP1B2, ATP1B3, FXYD2 [PMID 1374913, 2430951, 2477373, 2559024, 2838329, 8021246 and 12 more]; CACNA1C, CACNA2D2, CACNB1, TRPV5 [PMID 1309948, 1374913, 2457808, 2844759, 5961668, 6218823 and 54 more]; CACNA1G, CACNA1H, HCN4.
Each of ABCC8, ABCC9, KCNA5, KCND3, KCNE1, KCNE2, KCNH2, KCNIP2, KCNJ11, KCNJ2, KCNJ3, KCNJ4, KCNJ5, KCNJ8, KCNK1, KCNQ1 controls transport of the chemical potassium(1+) [PMID 9023774, 9230439, 9452476, 9831708, 10025409, 10219239 and 51 more].
Each of ALG10B, DLG1 controls transport of the chemical potassium(1+).
Each of ATP1A1, ATP1A2, ATP1A3, ATP1A4, ATP1B1, ATP1B2, ATP1B3 controls transport of the chemical sodium(1+) [PMID 2430951, 2477373, 2559024, 2838329, 8798450, 8918259 and 7 more]; potassium(1+) [PMID 2430951, 2477373, 2559024, 2838329, 8798450, 8833915 and 10 more].
Each of CACNA1C, CACNA2D2 controls transport of the chemical calcium(2+) [PMID 1309948, 2457808, 2844759, 5961668, 6218823, 7641683 and 63 more].
Each of CACNA1G, CACNA1H controls transport of the chemical calcium(2+).
Each of CACNB1, TRPV5 controls transport of the chemical calcium(2+) [PMID 1309948, 2457808, 2844759, 5961668, 6218823, 8107964 and 49 more].
FXYD2 controls transport of the chemical potassium(1+), sodium(1+) [PMID 2430951, 2477373, 2559024, 2838329, 8798450, 8918259 and 7 more].
HCN4 controls transport of the chemical sodium(1+); potassium(1+) [PMID 9023774, 9230439, 9452476, 9831708, 10025409, 10219239 and 51 more].
RYR2 controls transport of the chemical calcium(2+) [PMID 2298749, 2321095, 2536303, 7588753, 8809036, 9395096 and 10 more].
Each of SCN5A, SCNN1A, SCNN1B, SCNN1D, SCNN1G controls transport of the chemical sodium(1+) [PMID 1309946, 1325650, 7720699, 8626462, 8987816, 9037075 and 38 more].
SLC8A1 controls transport of the chemical calcium(2+), sodium(1+) [PMID 1374913, 8021246, 12406570, 20298697, 26421717].
Each of SNTA1, SNTB1, SNTB2 controls transport of the chemical sodium(1+).
Found in complexes with one another: ATP1A1, ATP1A2, ATP1A3, ATP1A4, ATP1B1, ATP1B2, ATP1B3, FXYD2 [PMID 14681455, 18075585, 19542013, 21228272, 25772291, 35803952 and 1 more].
Found in complexes with one another: ABCC8, ABCC9, KCNJ11, KCNJ8 [PMID 9182806, 9382894, 9488482, 9831708, 10194514, 14681455 and 6 more].
Found in complexes with one another: SCN5A, SNTA1, SNTB1, SNTB2 [PMID 14681455, 19899002, 29068540].
Found in complexes with one another: ALG10B, KCNE2, KCNH2 [PMID 10219239, 14681455].
Found in complexes with one another: CACNA1C, CACNA2D2, CACNB1.
Found in complexes with one another: CACNA1G, CACNA1H.
Found in complexes with one another: DLG1, KCNA5.
Found in complexes with one another: KCND3, KCNIP2.
Found in complexes with one another: KCNE1, KCNQ1 [PMID 12623297, 14681455, 20974964, 25037568].
Found in complexes with one another: KCNJ2, KCNJ4.
Found in complexes with one another: KCNJ3, KCNJ5 [PMID 9478984, 9765280, 14681455].
Found in complexes with one another: TPM1, TPM2.

Genes (45): ABCC8, ABCC9, ALG10B, ATP1A1, ATP1A2, ATP1A3, ATP1A4, ATP1B1, ATP1B2, ATP1B3, CACNA1C, CACNA1G, CACNA1H, CACNA2D2, CACNB1, DLG1, FXYD2, HCN4, KCNA5, KCND3, KCNE1, KCNE2, KCNH2, KCNIP2, KCNJ11, KCNJ2, KCNJ3, KCNJ4, KCNJ5, KCNJ8, KCNK1, KCNQ1, RYR2, SCN5A, SCNN1A, SCNN1B, SCNN1D, SCNN1G, SLC8A1, SNTA1, SNTB1, SNTB2, TPM1, TPM2, TRPV5
Small molecules (3): calcium(2+); potassium(1+); sodium(1+)

Pathway: Pindolol Action Pathway